Rae1
Organism: Mus musculus
Protein name: mRNA export factor

Receptors in cell-cell communication lists:
- Klrk1 (NKG2-D type II integral membrane protein): listed by ConnectomeDB2025; inferred from the human pair; PMID 10894171